The Autophagosomal Phospholipid Transmembrane Translocase (Atg9) Family (TC 9.A.79)

Transporter Classification Database family. Class 9: Incompletely Characterized Transport Systems; subclass 9.A: Recognized transporters of unknown biochemical mechanism. 4 transport systems.

9.A.79.1.1  The phospholipid flippase (scramblase), Atg9, of 997 aas and 6 - 8 TMSs, possibly in a 2 + 2 + 2 + 2 TMS arrangement. See family description for details (Nakao and Nakano 2022).
  Example: Atg9 of Saccharomyces cerevisiae (Baker's yeast)
  Substrates: phosphatidylcholine(1+), phosphatidyl-L-serine, phospholipid, 1-phosphatidyl-1D-myo-inositol 3-phosphate, phosphatidylinositol 4-phosphate
  Protein: ATG9 (Q12142) - Autophagy-related protein 9 - Saccharomyces cerevisiae (strain ATCC 204508 / S288c) (Baker's yeast) - 6 TMS - Preautophagosomal structure membrane / Multi-pass membrane protein
  PMIDs: 8972581, 9169867, 8224160, 7593182, 8663607, 10735854, 10662773, 11689437, 11382760, 14536056, 14504273, 14723849, 16874040, 17178909, 16847258, 17329962, 18829864, 18407956, 19371383
  Pfam: PF04109

9.A.79.1.2  ATG9A of 790 aas and 6 - 8 TMSs in the N-terminal half of the protein, and a hydrophilic domain in the C-terminal part of the protein. ATG9A is a phosopholipid scramblase in in autophgosomes (Nakao and Nakano 2022).
  Example: Atg9A of Apteryx mantelli mantelli
  Substrates: phospholipid
  Protein: XP_013816093.1 - PREDICTED: autophagy-related protein 9A - Apteryx mantelli mantelli - 7 TMS

9.A.79.1.3  Putative proteasome regulatory non-ATPase subunit of 679 aas and 6 - 8 TMSs.
  Example: Subunit of Trypanosoma rangeli
  Protein: XP_029240571.1 - putative proteasome regulatory non-ATPase subunit - Trypanosoma rangeli - 6 TMS

9.A.79.1.4  Pelota, putative, of 722 aas and possibly 6 TMSs in a 2 + 2 + 2 TMS arrangement.
  Example: Pelota of Perkinsus marinus
  Protein: XP_002765820.1 - pelota, putative - Perkinsus marinus ATCC 50983 - 2 TMS